A lipid-related gene of Arabidopsis thaliana (LIPID MAPS Proteome Database).

EC Number: 3.-.-.-
KEGG pathways: Plant hormone signal transduction
BioCyc pathways: isoflavonoid biosynthesis II
GO function: hydrolase activity (IEA)
GO process: floral organ morphogenesis (IGI); gibberellic acid mediated signaling pathway (IEA); gibberellin mediated signaling pathway (IGI); positive regulation of gibberellic acid mediated signaling pathway (IGI); raffinose family oligosaccharide biosynthetic process (IGI); response to gibberellin (IGI)
GO component: nucleus (IEA)
Domains: Alpha/Beta hydrolase fold; Alpha/beta hydrolase fold-3; Lipase, GDXG, active site

Together, these records describe GID1C, gibberellin receptor GID1C (Arabidopsis thaliana).